# E2F4 (E2F transcription factor 4)

Organism: Homo sapiens
Source: TRRUST v2
Content: regulatory links found by sentence-based text mining and checked by hand

Activated targets (1):
- HCFC1 (host cell factor C1): PMID 14532282

Repressed targets (8):
- PPARG (peroxisome proliferator activated receptor gamma): PMID 12110166
- RAD51 (RAD51 recombinase): PMID 20133863, 21701264, 17001309
- TOPBP1 (DNA topoisomerase II binding protein 1): PMID 15195143
- PLK1 (polo like kinase 1): PMID 17981789
- TTK (TTK protein kinase): PMID 17981789
- MCM10 (minichromosome maintenance 10 replication initiation factor): PMID 15195143
- PCLAF (PCNA clamp associated factor): PMID 23593430
- DIRAS3 (DIRAS family GTPase 3): PMID 16158053, 16638845, 16757345, 17230502

Targets reported both ways (1):
- BRCA1 (BRCA1 DNA repair associated): PMID 20818429, 17106239, 20133863, 21701264, 23108140, 17001309

Targets, direction not stated (13):
- LIN54 (lin-54 DREAM MuvB core complex component): PMID 19725879
- LTBP4 (latent transforming growth factor beta binding protein 4): PMID 23741501
- CDK2 (cyclin dependent kinase 2): PMID 22447046
- MYC (MYC proto-oncogene, bHLH transcription factor): PMID 17132729
- PEG10 (paternally expressed 10): PMID 18625225
- AURKB (aurora kinase B): PMID 15033491
- CCNB1 (cyclin B1): PMID 22508987
- BIRC5 (baculoviral IAP repeat containing 5): PMID 18504435
- AR (androgen receptor): PMID 22508987
- CUX1 (cut like homeobox 1): PMID 18347061
- PLK4 (polo like kinase 4): PMID 24071582
- MAP3K5 (mitogen-activated protein kinase kinase kinase 5): PMID 16512785
- CCND1 (cyclin D1): PMID 9584162
